Target: DRD4
Organism: Homo sapiens
Identifier: P21917
Protein name: Dopamine receptor D4

Regulation collected from pathway and interaction resources:
1. DDC+SLC18A1 complex acts on DRD4 [CellChatDB, CellPhoneDB; PMID 15521361, 33750903, 35679960]
2. DDC+SLC18A2 complex acts on DRD4 [CellChatDB, CellPhoneDB; PMID 15521361, 33750903, 35679960]
3. DDC+SLC6A3 complex acts on DRD4 [CellChatDB, CellPhoneDB; PMID 15521361, 33750903, 35679960]
4. BDNF (Neurotrophic factor BDNF precursor form) acts on DRD4 [CellTalkDB, EMBRACE, Fantom5, STRING, iTALK; PMID 32196115]
5. Signalling regulators without a cited paper, each acts on DRD4: DDC [CellChatDB, CellPhoneDB]; SRC [PhosphoPoint]
6. Signalling regulators without a cited paper, each activates DRD4: TH [HPMR, Wang]
7. AR (Androgen receptor) regulates transcription of DRD4 [HTRIdb; PMID 20610535]
8. 681 acts on DRD4 [Guide2Pharma; PMID 1840645]
9. Small molecules without a cited paper, each acts on DRD4: 11626560, 25102847, 25145656, 25171648, 49806720, 56960363 [CancerDrugsDB]
10. Binding partners, no direction known: DRD4 [HINT, Lit-BM-17; PMID 21184734, 21320289]; KCNJ9 [HPRD, InnateDB; PMID 12297500]

Intercellular roles and location: cell surface, extracellular, intracellular, plasma membrane, plasma membrane transmembrane, receptor, transmembrane
SIGNOR pathways: Dopaminergic Synapse